3-keto-C22-CoA (cpd16785) in ModelSEED biochemistry

Formed in:
- H+ + Malonyl-CoA + C20-CoA <=> CoA + CO2 + 3-keto-C22-CoA (rxn12904)
Consumed in:
- NADPH + H+ + 3-keto-C22-CoA <=> NADP + 3-hydroxy-C22-CoA (rxn13003)